DNA damage and mutations leading to Metastatic Breast Cancer (part 2 of 2)

Evidences supporting this key event is as follows;
Compound class | Species | Study type | KER findings | Reference
nicotinamide | Human gastric cancer cell lines | In vitro | Decreased, SIRT1 leads to increased NF kB activity | Lu et al.,2014
nicotinamide or splitomicin | non-small-cell lung cancer (NSCLC) cell lines | In vitro | Decreased, SIRT1 leads to increased NF kB activity | Yeung et al.,2004; Luo et al, 2001; Vaziri et al, 2001
Increase activation, Nuclear factor kappa B (NF-kB) leads to Antagonism, Estrogen receptor
NF-kB activation in breast cancer has been extensively documented in oestrogen receptor negative (ER) breast tumours and ER breast cancer cell lines, implying a significant inhibitory interaction between both signalling pathways (Biswas et al, 2000, 2001, 2004; Zhou et al, 2005). A rise in both NF-kB DNA-binding activity (Nakshatri et al, 1997) and expression of NF-kB target genes such IL8 coincides with a transition from oestrogen dependence to oestrogen independence in breast cancer, indicating inhibitory cross-talk. The fact that some breast tumours that are resistant to the tumoricidal action of anti-estrogens become sensitised to apoptosis and show a drop in NF-kB activity after treatment with oestrogen supports the inverse relationship between ER and NF-kB activity.
-This shows that oestrogen's proapoptotic actions in these tumours are mediated via NF-kB suppression.
Both in vivo and in vitro studies support the finding;
Compound class | Species | Study type | Dose | KER findings | Reference
Bortezomib | Breast cancer cell lines | In vitro | | Increased activity of NF kB, leads to Reduced Estrogen receptor expression | Singh et al.,2017; Holloway et l.,2004
| Human Breast tissue | In vivo | | -do- | Biswas et al 2000;2003
| Human Breast tissue | In vivo | | -do- | Sampepajung et al., 2021; Laere et al.,2007; Indra et al.,2021;
Antagonism, Estrogen receptor leads to EMT
E2/ERa signalling, in part through transcriptional activation of luminal/epithelial-related transcription factors, promotes the development of mammary epithelia along a luminal/epithelial lineage. GATA3 and ERa both promote each other (Eeckhoute et al.,2007). In normal breast epithelia, GATA3 is needed for luminal differentiation(Kouros-Mehr et al.,2008) and GATA3 and ERa control many of the same genes (Wilson et al.,2008). In mice, forcing GATA3 expression in mesenchymal breast cancer cells produces mesenchymal–epithelial transition (MET), a reversible mechanism analogous to EMT, and prevents tumour metastasis (Yan et al.,2010). Another ERa-interacting transcription factor, FOXA1, is essential for luminal lineage in mammary epithelia and stimulates ductal development in mice (Bernardo et al.,2010). FOXA1 enhances ERa gene expression by increasing the accessibility of estrogen-response regions for ERa binding (Nakshatri et al., 2009). In breast cancer cells, on the other hand, E2 appears to increase FOXA1 expression. Importantly, ERa, FOXA1, and GATA3 are all positive breast cancer prognostic factors(Nakshatri et al.,2009).
Ye et al. investigated the impact of ERa overexpression in ERa-negative breast cancer cell lines (MDA-MB-468, MDA-MB-231) or ERa knockdown in ERa-positive cell lines (MCF-7, T47D) on Slug and Snail expression and phenotypes in ERa-positive cell lines (MCF-7, T47D)(Ye et al., 2010). Slug is repressed, E-cadherin is increased, and cells develop as adherent colonies with less invasiveness when ERa is forced to get expressed. ERa knockdown, on the other hand, causes an increase in Slug expression, a decrease in E-cadherin, and spindle-shaped invasive cells.
Wik et al used integrated molecular profiling to examine Endometrial cancer samples from a primary investigation cohort and three independent validation cohorts (Wik et al.,2013). Patient survival was closely linked to ER-a immunohistochemical staining and receptor gene (ESR1) mRNA expression. In the study cohort, ER-a negative was related with activation of genes implicated in Wnt, Sonic Hedgehog, and TGF-b signalling, indicating epithelial–mesenchymal transition (EMT)
EMT leads to Metastasis, Breast Cancer
The “epithelial–mesenchymal transition” (EMT), a key developmental regulatory program, has been reported to play critical and intricate roles in promoting tumor invasion and metastasis in epithelium-derived carcinomas.
"EMT is marked by a decrease in E-cadherin expression, increase in vimentin, fibronectin, and N-cadherin expression, and translocation of beta-catenin into the nucleus''(Irani et al., 2018). EMT is a master mechanism in cancer cells that allows them to lose their epithelial characteristics and gain mesenchymal-like qualities. EMT is the most crucial step in initiating metastasis, including metastasis to lymph nodes, because tumour cell movement is a pre-requisite for the metastatic process (Da et al., 2017). Multiple signalling pathways cause cancer cells to lose their cell-to-cell connections and cellular polarity during EMT, increasing their motility and invasive ness (Huang et al., 2017). MMPs cause E-cadherin to be cleaved, which increases tumour cell motility and invasion (Pradella et al., 2017).

Known modulating factors:
Modulating Factor (MF) | Influence or Outcome | KER(s) involved
| |

Quantitative considerations:
The techniques used for quantifying KE's were reliable with repeatability and reproducibility. Assays were fit for the purpose.
| MIE 1669 | KE 155 | KE 185 | KE1980 | KE1981 | KE 1172 | KE 112 | KE1457 | AO1982
Human | PCR-RFLP 8-OHdG – ELISA & MDA (Chen CH et al 2011) | - | Acetaldehyde assay, Extract preparation and Western blotting, N2- Ethyl dGuo quantitation Abraham J et al 2011 | - | - | qRT-PCR,immunohistochemistry (McGlynn LM et al 2014) | qRT-PCR, immunohistochemistry (Sampepajung E et al 2021, Van Laere SJ et al 2007,) | IHC,micro array,qPCR, SNP array(Wik E et al 2013) | Liang et al., 2013;Liu et al., 2016;Zhang et al.,2015; Chen et al., 2015;Yue et al.,2019;Wang et al., 2018;Yu et al.,2017
Human Tissues | - | - | - | - | qRT-PCR,Western blotting,Luciferase reporter assay H2,H4,H7,H8,H9 Micro-array (Shen ZL et al 2016) | - | - | - | -
Human Cell lines | RT- PCR, Western Blot MAPK assay, Immunoprecipitation, Western immunoblotting Thymidine uptake ECL-SDS PAGE, RIA Adduct removal measurements, DNA isolation, TLC, LCMS Acetaldehyde estimation, DNA adducts – LC-ESI-MS/ MS-SRM, Western blotting Western blotting, enzymatic assay, LC-ESI-MS/ MS-SRM DNA oxidative damage by ELISA, Immunofluorescence, cell culture, 8-OHdG – ELISA & Ph2Aλ–fociformation assays, P53 luciferase assays, qPCR, Western Blotting (Elise A. Triano et al 2003, Etique.Nicolas etiqu et al 2004, Izevbigie EB et al 2002, Przylipiak A et al 1996, Singletary KW et al 2001, Singletary KW et al 2004, Abraham J et al 2011, Zhao M et al 2017, Jessy Abraham J et al 2011) | - | - | Western blotting,clonal survival assay,FACs(van Jaarsveld MT et al 2014) | Micro-array, qRT-PCR,Western blotting,Luciferase reporter assay (Guo S et al 2020, Bae HJ et al 2014, Zhou J et al 2017, Fu H et al 2018, Lian B et al 2018 Guan Y et al 2017 Yang X et al 2014) | qRT-PCR,,Luciferase reporter assay Cell based HDAC assay(Yeung F et al 2004) | qPCR, western blotting, immunoprecipitation, immunofluorescent microscopy, Luciferase reporter assay EMSA, IHC,Cell viability assay (Singh S et al 2007, Holloway JN et al 2004, Biswas DK et al 2000, Song RX et al 2005, Scherbakov AM et al 2005, Scherbakov AM et al 2009) | qRT-PCR,cell viability assay, Western blotting,EdU incorporation assay(Bouris P et al 2015, Liu Y et al 2015, Al Saleh S et al 2011, Zeng Q et al 2014, Ye Y et al 2010, Lin, HY et al 2018) | qRT-PCR,,Luciferase reporter assay ,immunoblotting,immunoprecipitation,cell invasion assay,cell migration assay, bioluminesence imaging,wound healing assay,Wound scratch & Transwell assay, Microarray,Immunofluorescence, Immunohistochemistry, Gujral et al.,2014;Cui et al.,2013;Shiota et al.,2012;Gao et al.,2018;Chen et al.,2017;Liu et al.,2020;Casas et al.,2011;Jackstadt et al.,2013;Kong et al.,2016;Zhang et al.,2014;Huang et al.,2014
Rat | Free radical assay GC-MS-SIM (Hackney JF et al 1992, McDermott EW et al 1992) | Quantification of ATase activity – BSA method APNG assay, OXOG glycosylase activity assay, Western immunoblotting, Immunohistochemical detection of ATase. (Kotova N et al, 2013) | - | Free radicCyQuant cell Proliferation assay (Abdelfattah, N. et al 2018) | - | - | - | - | -
Rat Cell lines | - | Flow cytometric micronucleus assay, Cell cycle analysis, Replication fork elongation assay, Cytotoxicity assay, Recombination assay, (Panida Navasumrit et al, 2001) | - | - | - | - | - | - | -
Mice | Comet assay, ROS generation assay. (Lei Guo et al 2008) | FISH karyotyping, Invivo point mutation assay, Whole genome sequencing of HSC clones. (Garaycoechea JI et al, 2012) | In vivo point mutation assay Garaycoechea JI et al, 2018 | Free radicCyQuant cell Proliferation assay (Abdelfattah, N. et al 2018) RNA sequence analysis,Immuno staining,immunoblotting,Flowcytometry,COMET assay,qRT PCR(Liu Z et al 2017) Microarray (Zhang X et al 2011) qRT PCR,RIP assay,Immunogold EM(Wan G et al 2013) | qRT-PCR,Western blotting,Luciferase reporter assay,ELISA,cell culture Bai XZ et al 2018 | qRT-PCR,Southern and northern blotting, reporter gene assay(Paul T et al 2008) | EMSA,Autoradiography,Immunofluorescent microscopy, Westernblotting (Biswas DK et al 2001) | - | Chen et al.,2017; Gumireddy et al.,2009; Yu et al., 2016; Sarkar et al.,2015
Canine | - | - | - | micro array(Bulkowska M et al 2017) | - | - | - | - | -
Yeast | - | - | Fluctuation assay Voordeckers K et al, 2020 | - | - | - | - | - | -

Potential applications:
Intended uses of this AOP:
- Helpful for risk assessors, in assessing the risk of alcohol on metastatic breast cancer
- If the causal relationship is established between key events, it may be useful drug targets
- An alternative model to animal model based test methods

References:
44.Non-Technical Summary Archived 24 July 2006 at the Wayback Machine. UK Committee on Carcinogenicity of Chemicals in Food Consumer Products and the Environment (COC)
Abdelfattah, N., Rajamanickam, S., Panneerdoss, S., Timilsina, S., Yadav, P., Onyeagucha, B. C., ... & Rao, M. K. (2018). MiR-584-5p potentiates vincristine and radiation response by inducing spindle defects and DNA damage in medulloblastoma. Nature communications, 9(1), 1-19.
Abraham, J., Balbo, S., Crabb, D., & Brooks, P. J. (2011). Alcohol metabolism in human cells causes DNA damage and activates the fanconi anemia–breast cancer susceptibility (FA‐BRCA) DNA damage response network. Alcoholism: Clinical and Experimental Research, 35(12), 2113-2120.
Al Saleh, S., Al Mulla, F., & Luqmani, Y. A. (2011). Estrogen receptor silencing induces epithelial to mesenchymal transition in human breast cancer cells. PloS one, 6(6), e20610
Albano, E., Clot, P., Morimoto, M., Tomasi, A., Ingelman‐Sundberg, M., & French, S. W. (1996). Role of cytochrome P4502E1‐dependent formation of hydroxyethyl free radical in the development of liver damage in rats intragastrically fed with ethanol. Hepatology, 23(1), 155-163.
Ali, S., & Coombes, R. C. (2002). Endocrine-responsive breast cancer and strategies for combating resistance. Nature Reviews Cancer, 2(2), 101-112.
Amundson, S. A., & Chen, D. J. (1996). Ionizing radiation-induced mutation of human cells with different DNA repair capacities. Advances in Space Research, 18(1-2), 119-126.
Anderson, C. W. (1993). DNA damage and the DNA-activated protein kinase. Trends in biochemical sciences, 18(11), 433-437
Bae, H. J., Noh, J. H., Kim, J. K., Eun, J. W., Jung, K. H., Kim, M. G., ... & Nam, S. W. (2014). MicroRNA-29c functions as a tumor suppressor by direct targeting oncogenic SIRT1 in hepatocellular carcinoma. Oncogene, 33(20), 2557-2567.
Bai, X. Z., Zhang, J. L., Liu, Y., Zhang, W., Li, X. Q., Wang, K. J., ... & Hu, D. H. (2018). MicroRNA-138 aggravates inflammatory responses of macrophages by targeting SIRT1 and regulating the NF-κB and AKT pathways. Cellular Physiology and Biochemistry, 49(2), 489-500.
Basu, A. K., & Essigmann, J. M. (1990). Site-specifically alkylated oligodeoxynucleotides: probes for mutagenesis, DNA repair and the structural effects of DNA damage. Mutation Research/Fundamental and Molecular Mechanisms of Mutagenesis, 233(1-2), 189-201.
Bedalov, A., Gatbonton, T., Irvine, W. P., Gottschling, D. E., & Simon, J. A. (2001). Identification of a small molecule inhibitor of Sir2p. Proceedings of the National Academy of Sciences, 98(26), 15113-15118.
Bernardo, G. M., Lozada, K. L., Miedler, J. D., Harburg, G., Hewitt, S. C., Mosley, J. D., ... & Keri, R. A. (2010). FOXA1 is an essential determinant of ERα expression and mammary ductal morphogenesis. Development, 137(12), 2045-2054.
Biswas, D. K., Cruz, A. P., Gansberger, E., & Pardee, A. B. (2000). Epidermal growth factor-induced nuclear factor κB activation: a major pathway of cell-cycle progression in estrogen-receptor negative breast cancer cells. Proceedings of the National Academy of Sciences, 97(15), 8542-8547
Biswas, D. K., Dai, S. C., Cruz, A., Weiser, B., Graner, E., & Pardee, A. B. (2001). The nuclear factor kappa B (NF-κB): a potential therapeutic target for estrogen receptor negative breast cancers. Proceedings of the National Academy of Sciences, 98(18), 10386-10391.
Biswas, D. K., Martin, K. J., McAlister, C., Cruz, A. P., Graner, E., Dai, S. C., & Pardee, A. B. (2003). Apoptosis caused by chemotherapeutic inhibition of nuclear factor-κB activation. Cancer research, 63(2), 290-295
Biswas, D. K., Martin, K. J., McAlister, C., Cruz, A. P., Graner, E., Dai, S. C., & Pardee, A. B. (2003). Apoptosis caused by chemotherapeutic inhibition of nuclear factor-κB activation. Cancer research, 63(2), 290-295.
Biswas, D. K., Shi, Q., Baily, S., Strickland, I., Ghosh, S., Pardee, A. B., & Iglehart, J. D. (2004). NF-κB activation in human breast cancer specimens and its role in cell proliferation and apoptosis. Proceedings of the National Academy of Sciences, 101(27), 10137-10142.
Biswas, D. K., Singh, S., Shi, Q., Pardee, A. B., & Iglehart, J. D. (2005). Crossroads of estrogen receptor and NF-κB signaling. Science's STKE, 2005(288), pe27-pe27.
Blander, G., & Guarente, L. (2004). The Sir2 family of protein deacetylases. Annual review of biochemistry, 73(1), 417-435..
Boffetta, P., & Hashibe, M. (2006). Alcohol and cancer. The lancet oncology, 7(2), 149-156.
Bouris, P., Skandalis, S. S., Piperigkou, Z., Afratis, N., Karamanou, K., Aletras, A. J., ... & Karamanos, N. K. (2015). Estrogen receptor alpha mediates epithelial to mesenchymal transition, expression of specific matrix effectors and functional properties of breast cancer cells. Matrix Biology, 43, 42-60.
Brabletz, T., Kalluri, R., Nieto, M. A., & Weinberg, R. A. (2018). EMT in cancer. Nature Reviews Cancer, 18(2), 128-134.
Breen, A. P., & Murphy, J. A. (1995). Reactions of oxyl radicals with DNA. Free radical biology and medicine, 18(6), 1033-1077.
Bulkowska, M., Rybicka, A., Senses, K. M., Ulewicz, K., Witt, K., Szymanska, J., ... & Krol, M. (2017). MicroRNA expression patterns in canine mammary cancer show significant differences between metastatic and non-metastatic tumours. BMC cancer, 17(1), 1-17.
Casas E, Kim J, Bendesky A, Ohno-Machado L, Wolfe CJ, Yang J.(2011) Snail2 is an essential mediator of Twist1-induced epithelial mesenchymal transition and metastasis. Cancer Res. 1;71(1):245-54
Cederbaum, A. I. (1989). Introduction: role of lipid peroxidation and oxidative stress in alcohol toxicity. Free Radical Biology and Medicine, 7(5), 537-539.
Chen L, Mai W, Chen M, Hu J, Zhuo Z, Lei X, Deng L, Liu J, Yao N, Huang M, Peng Y, Ye W, Zhang D.(2017) Arenobufagin inhibits prostate cancer epithelial-mesenchymal transition and metastasis by down-regulating β-catenin. Pharmacol Res. 123:130-142
Chen, C. H., Pan, C. H., Chen, C. C., & Huang, M. C. (2011). Increased oxidative DNA damage in patients with alcohol dependence and its correlation with alcohol withdrawal severity. Alcoholism: Clinical and Experimental Research, 35(2), 338-344.
Chen, H. C., Jeng, Y. M., Yuan, R. H., Hsu, H. C., & Chen, Y. L. (2012). SIRT1 promotes tumorigenesis and resistance to chemotherapy in hepatocellular carcinoma and its expression predicts poor prognosis. Annals of surgical oncology, 19(6), 2011-2019
Chen, L. F., & Greene, W. C. (2004). Shaping the nuclear action of NF-κB. Nature reviews Molecular cell biology, 5(5), 392-401.
Chen, S. P., Liu, B. X., Xu, J., Pei, X. F., Liao, Y. J., Yuan, F., & Zheng, F. (2015). MiR-449a suppresses the epithelial-mesenchymal transition and metastasis of hepatocellular carcinoma by multiple targets. BMC cancer, 15(1), 1-13.
Chen, W., & Bhatia, R. (2013). Roles of SIRT1 in leukemogenesis. Current opinion in hematology, 20(4).
Chen, W., Wang, H., Chen, H., Liu, S., Lu, H., Kong, D., ... & Lu, Z. (2014). Clinical significance and detection of micro RNA‐21 in serum of patients with diffuse large B‐cell lymphoma in C hinese population. European journal of haematology, 92(5), 407-412.
Chinnasamy, N., Rafferty, J. A., Margison, G. P., O'CONNOR, P. J., & Elder, R. H. (1997). Induction of O 6-alkylguanine-DNA-alkyltransferase in the hepatocytes of rats following treatment with 2-acetylaminofluorene. DNA and cell biology, 16(4), 493-500.
Clot, P. A. O. L. O., Albano, E. M. A. N. U. E. L. E., Eliasson, E. R. I. K., Tabone, M. A. R. C. O., Arico, S. A. R. I. N. O., Israel, Y., ... & Ingelman-Sundberg, M. (1996). Cytochrome P4502E1 hydroxyethyl radical adducts as the major antigen in autoantibody formation among alcoholics. Gastroenterology, 111(1), 206-216.
Cui B, Zhang S, Chen L, Yu J, Widhopf GF 2nd, Fecteau JF, Rassenti LZ, Kipps TJ. (2013)Targeting ROR1 inhibits epithelial-mesenchymal transition and metastasis. Cancer Res. 73(12):3649-60.
Da, C., Wu, K., Yue, C., Bai, P., Wang, R., Wang, G., ... & Hou, P. (2017). N-cadherin promotes thyroid tumorigenesis through modulating major signaling pathways. Oncotarget, 8(5), 8131.
Dahle, J., Brunborg, G., Svendsrud, D. H., Stokke, T., & Kvam, E. (2008). Overexpression of human OGG1 in mammalian cells decreases ultraviolet A induced mutagenesis. Cancer letters, 267(1), 18-25.
Eeckhoute, J., Keeton, E. K., Lupien, M., Krum, S. A., Carroll, J. S., & Brown, M. (2007). Positive cross-regulatory loop ties GATA-3 to estrogen receptor α expression in breast cancer. Cancer research, 67(13), 6477-6483.
Etique, N., Chardard, D., Chesnel, A., Merlin, J. L., Flament, S., & Grillier-Vuissoz, I. (2004). Ethanol stimulates proliferation, ERα and aromatase expression in MCF-7 human breast cancer cells. International journal of molecular medicine, 13(1), 149-155.
Feldmann, E., Schmiemann, V., Goedecke, W., Reichenberger, S., & Pfeiffer, P. (2000). DNA double-strand break repair in cell-free extracts from Ku80-deficient cells: implications for Ku serving as an alignment factor in non-homologous DNA end joining. Nucleic acids research, 28(13), 2585-2596.
Forsyth, C. B., Tang, Y., Shaikh, M., Zhang, L., & Keshavarzian, A. (2010). Alcohol stimulates activation of Snail, epidermal growth factor receptor signaling, and biomarkers of epithelial–mesenchymal transition in colon and breast cancer cells. Alcoholism: Clinical and Experimental Research, 34(1), 19-31.
French, S. W., Wong, K., Jui, L., Albano, E., Hagbjork, A. L., & Ingelman-Sundberg, M. (1993). Effect of ethanol on cytochrome P450 2E1 (CYP2E1), lipid peroxidation, and serum protein adduct formation in relation to liver pathology pathogenesis. Experimental and molecular pathology, 58(1), 61-75.
Fu, H., Song, W., Chen, X., Guo, T., Duan, B., Wang, X., ... & Zhang, C. (2018). MiRNA-200a induce cell apoptosis in renal cell carcinoma by directly targeting SIRT1. Molecular and cellular biochemistry, 437(1), 143-152.
Gagné, J. P., Rouleau, M., & Poirier, G. G. (2012). PARP-1 activation—bringing the pieces together. Science, 336(6082), 678-679.
Gao J, Yang Y, Qiu R, Zhang K, Teng X, Liu R, Wang Y. (2018) Proteomic analysis of the OGT interactome: novel links to epithelial-mesenchymal transition and metastasis of cervical cancer. Carcinogenesis. 39(10):1222-1234
Garaycoechea, J. I., Crossan, G. P., Langevin, F., Daly, M., Arends, M. J., & Patel, K. J. (2012). Genotoxic consequences of endogenous aldehydes on mouse haematopoietic stem cell function. Nature, 489(7417), 571-575.
Garaycoechea, J. I., Crossan, G. P., Langevin, F., Mulderrig, L., Louzada, S., Yang, F., ... & Patel, K. J. (2018). Alcohol and endogenous aldehydes damage chromosomes and mutate stem cells. Nature, 553(7687), 171-177.
Gocke, E., & Müller, L. (2009). In vivo studies in the mouse to define a threshold for the genotoxicity of EMS and ENU. Mutation Research/Genetic Toxicology and Environmental Mutagenesis, 678(2), 101-107.
Greten, F. R., & Karin, M. (2004). The IKK/NF-κB activation pathway—a target for prevention and treatment of cancer. Cancer letters, 206(2), 193-199.
GROMBACHER, T., & KAINA, B. (1996). Isolation and analysis of inducibility of the rat N-methylpurine-DNA glycosylase promoter. DNA and cell biology, 15(7), 581-588
Guan, Y., Rao, Z., & Chen, C. (2018). miR-30a suppresses lung cancer progression by targeting SIRT1. Oncotarget, 9(4), 4924.
Gujral TS, Chan M, Peshkin L, Sorger PK, Kirschner MW, MacBeath G. (2014) A noncanonical Frizzled2 pathway regulates epithelial-mesenchymal transition and metastasis. Cell. 159(4):844-56
Guo, S., Ma, B., Jiang, X., Li, X., & Jia, Y. (2020). Astragalus polysaccharides inhibits tumorigenesis and lipid metabolism through miR-138-5p/SIRT1/SREBP1 pathway in prostate cancer. Frontiers in Pharmacology, 11, 598
Guo, S., Ma, B., Jiang, X., Li, X., & Jia, Y. (2020). Astragalus polysaccharides inhibits tumorigenesis and lipid metabolism through miR-138-5p/SIRT1/SREBP1 pathway in prostate cancer. Frontiers in Pharmacology, 11, 598.
Hackney, J. F., Engelman, R. W., & Good, R. A. (1992). Ethanol calories do not enhance breast cancer in isocalorically fed C3H/Ou mice.
Han, L., Liang, X. H., Chen, L. X., Bao, S. M., & Yan, Z. Q. (2013). SIRT1 is highly expressed in brain metastasis tissues of non-small cell lung cancer (NSCLC) and in positive regulation of NSCLC cell migration. International journal of clinical and experimental pathology, 6(11), 2357.
Holloway, J. N., Murthy, S., & El-Ashry, D. (2004). A cytoplasmic substrate of mitogen-activated protein kinase is responsible for estrogen receptor-α down-regulation in breast cancer cells: the role of nuclear factor-κB. Molecular Endocrinology, 18(6), 1396-1410.
Howitz, K. T., Bitterman, K. J., Cohen, H. Y., Lamming, D. W., Lavu, S., Wood, J. G., ... & Sinclair, D. A. (2003). Small molecule activators of sirtuins extend Saccharomyces cerevisiae lifespan. Nature, 425(6954), 191-196.
Huang Y, Zhao M, Xu H, Wang K, Fu Z, Jiang Y, Yao Z. (2014) RASAL2 down-regulation in ovarian cancer promotes epithelial-mesenchymal transition and metastasis. Oncotarget. 5(16):6734-45
Huang, R., & Zong, X. (2017). Aberrant cancer metabolism in epithelial–mesenchymal transition and cancer metastasis: Mechanisms in cancer progression. Critical reviews in oncology/hematology, 115, 13-22
Huang, R., & Zong, X. (2017). Aberrant cancer metabolism in epithelial–mesenchymal transition and cancer metastasis: Mechanisms in cancer progression. Critical reviews in oncology/hematology, 115, 13-22.
Hwang, B. J., Madabushi, A., Jin, J., Lin, S. Y. S., & Lu, A. L. (2014). Histone/protein deacetylase SIRT1 is an anticancer therapeutic target. American journal of cancer research, 4(3), 211.
Irani, S., & Dehghan, A. (2018). The expression and functional significance of vascular endothelial-cadherin, CD44, and vimentin in oral squamous cell carcinoma. Journal of International Society of Preventive & Community Dentistry, 8(2), 110.
Ishii H, Thurman R, Ingelman-Sundberg M, Cederbaum A, Fernandez-Checa J, Kato S, Yokoyama H, Tsukamoto H. (1996). Oxidative stress in alcoholic liver injury. Alcohol Clin Exp Res 20:162A-l67A.
Ito, T., Yagi, S., & Yamakuchi, M. (2010). MicroRNA-34a regulation of endothelial senescence. Biochemical and biophysical research communications, 398(4), 735-740.
Jackstadt R, Röh S, Neumann J, Jung P, Hoffmann R, Horst D, Berens C, Bornkamm GW, Kirchner T, Menssen A, Hermeking H. (2013)AP4 is a mediator of epithelial-mesenchymal transition and metastasis in colorectal cancer. J Exp Med. 210(7):1331-50.
Jiang, G., Wen, L., Zheng, H., Jian, Z., & Deng, W. (2016). miR‐204‐5p targeting SIRT1 regulates hepatocellular carcinoma progression. Cell biochemistry and function, 34(7), 505-510
Kalkhoven, E., Wissink, S., van der Saag, P. T., & van der Burg, B. (1996). Negative Interaction between the RelA (p65) Subunit of NF-κB and the Progesterone Receptor (∗). Journal of Biological Chemistry, 271(11), 6217-6224.
Klungland, A., Rosewell, I., Hollenbach, S., Larsen, E., Daly, G., Epe, B., ... & Barnes, D. E. (1999). Accumulation of premutagenic DNA lesions in mice defective in removal of oxidative base damage. Proceedings of the National Academy of Sciences, 96(23), 13300-13305.
Knecht, K. T., Bradford, B. U., Mason, R. P., & Thurman, R. G. (1990). In vivo formation of a free radical metabolite of ethanol. Molecular Pharmacology, 38(1), 26-30.
Kong J, Sun W, Li C, Wan L, Wang S, Wu Y, Xu E, Zhang H, Lai M. (2016)Long non-coding RNA LINC01133 inhibits epithelial-mesenchymal transition and metastasis in colorectal cancer by interacting with SRSF6. Cancer Lett. 380(2):476-484
Kotova, N., Vare, D., Schultz, N., Gradecka Meesters, D., Stępnik, M., Grawé, J., ... & Jenssen, D. (2013). Genotoxicity of alcohol is linked to DNA replication-associated damage and homologous recombination repair. Carcinogenesis, 34(2), 325-330.
Kouros-Mehr, H., Kim, J. W., Bechis, S. K., & Werb, Z. (2008). GATA-3 and the regulation of the mammary luminal cell fate. Current opinion in cell biology, 20(2), 164-170.
KUKIEŁKA, E., & CEDERBAUM, A. I. (1992). The effect of chronic ethanol consumption on NADH-and NADPH-dependent generation of reactive oxygen intermediates by isolated rat liver nuclei. Alcohol and Alcoholism, 27(3), 233-239.
Kukielka, E., & Cederbaum, A. I. (1994). DNA strand cleavage as a sensitive assay for the production of hydroxyl radicals by microsomes: role of cytochrome P4502E1 in the increased activity after ethanol treatment. Biochemical Journal, 302(3), 773-779.
Kunita, A., Morita, S., Irisa, T. U., Goto, A., Niki, T., Takai, D., ... & Fukayama, M. (2018). MicroRNA-21 in cancer-associated fibroblasts supports lung adenocarcinoma progression. Scientific reports, 8(1), 1-14.
Lai, E. C. (2002). Micro RNAs are complementary to 3′ UTR sequence motifs that mediate negative post-transcriptional regulation. Nature genetics, 30(4), 363-364.
Landry, J., Slama, J. T., & Sternglanz, R. (2000). Role of NAD+ in the deacetylase activity of the SIR2-like proteins. Biochemical and biophysical research communications, 278(3), 685-690.
Lee, J., Padhye, A., Sharma, A., Song, G., Miao, J., Mo, Y. Y., ... & Kemper, J. K. (2010). A pathway involving farnesoid X receptor and small heterodimer partner positively regulates hepatic sirtuin 1 levels via microRNA-34a inhibition. Journal of Biological Chemistry, 285(17), 12604-12611.
Lee, M. S., Jeong, M. H., Lee, H. W., Han, H. J., Ko, A., Hewitt, S. M., ... & Song, J. (2015). PI3K/AKT activation induces PTEN ubiquitination and destabilization accelerating tumourigenesis. Nature communications, 6(1), 1-14.
LEFEBVRE, P., ZAK, P., & LAVAL, F. (1993). Induction of O6-methylguanine-DNA-methyltransferase and N3-methyladenine-DNA-glycosylase in human cells exposed to DNA-damaging agents. DNA and cell biology, 12(3), 233-241.
Lei Guo (2008). Basic and clinical pharmacology and toxicology.103:222-227.
Li, M., Lu, Y., Hu, Y., Zhai, X., Xu, W., Jing, H., ... & Yao, J. (2014). Salvianolic acid B protects against acute ethanol-induced liver injury through SIRT1-mediated deacetylation of p53 in rats. Toxicology Letters, 228(2), 67-74.
Li, Q., & Verma, I. M. (2002). NF-κB regulation in the immune system. Nature reviews immunology, 2(10), 725-734.
Li, Y. S., Song, M. F., Kasai, H., & Kawai, K. (2013). Generation and threshold level of 8-OHdG as oxidative DNA damage elicited by low dose ionizing radiation. Genes and Environment.
Lian, B., Yang, D., Liu, Y., Shi, G., Li, J., Yan, X., ... & Zhang, R. (2018). miR-128 targets the SIRT1/ROS/DR5 pathway to sensitize colorectal cancer to TRAIL-induced apoptosis. Cellular Physiology and Biochemistry, 49(6), 2151-2162.
Lieber, C. S. (1992). Metabolism of ethanol. In Medical and nutritional complications of alcoholism (pp. 1-35). Springer, Boston, MA.
Lin, H. Y., Liang, Y. K., Dou, X. W., Chen, C. F., Wei, X. L., Zeng, D., ... & Zhang, G. J. (2018). Notch3 inhibits epithelial–mesenchymal transition in breast cancer via a novel mechanism, upregulation of GATA-3 expression. Oncogenesis, 7(8), 1-15
Little, J. B. (2000). Radiation carcinogenesis. Carcinogenesis, 21(3), 397-404.
Liu M, Xiao Y, Tang W, Li J, Hong L, Dai W, Zhang W, Peng Y, Wu X, Wang J, Chen Y, Bai Y, Lin J, Yang Q, Wang Y, Lin Z, Liu S, Xiong J, Wang J, Xiang L. (2020) HOXD9 promote epithelial-mesenchymal transition and metastasis in colorectal carcinoma. Cancer Med. 9(11):3932-3943
Liu, F., Xia, Y., Parker, A. S., & Verma, I. M. (2012). IKK biology. Immunological reviews, 246(1), 239-253.
Liu, S. Y., Li, X. Y., Chen, W. Q., Hu, H., Luo, B., Shi, Y. X., ... & Lu, Z. X. (2017). Demethylation of the MIR145 promoter suppresses migration and invasion in breast cancer. Oncotarget, 8(37), 61731.
Liu, Y., Liu, R., Fu, P., Du, F., Hong, Y., Yao, M., ... & Zheng, S. (2015). N1-Guanyl-1, 7-diaminoheptane sensitizes estrogen receptor negative breast cancer cells to doxorubicin by preventing epithelial-mesenchymal transition through inhibition of eukaryotic translation initiation factor 5A2 activation. Cellular Physiology and Biochemistry, 36(6), 2494-2503
Liu, Z., Jin, Z. Y., Liu, C. H., Xie, F., Lin, X. S., & Huang, Q. (2015). MicroRNA-21 regulates biological behavior by inducing EMT in human cholangiocarcinoma. International journal of clinical and experimental pathology, 8(5), 4684.
Liu, Z., Zhang, C., Khodadadi-Jamayran, A., Dang, L., Han, X., Kim, K., ... & Zhao, R. (2017). Canonical microRNAs enable differentiation, protect against DNA damage, and promote cholesterol biosynthesis in neural stem cells. Stem cells and development, 26(3), 177-188
Lopez-Santillan, M., Larrabeiti-Etxebarria, A., Arzuaga-Mendez, J., Lopez-Lopez, E., & Garcia-Orad, A. (2018). Circulating miRNAs as biomarkers in diffuse large B-cell lymphoma: a systematic review. Oncotarget, 9(32), 22850.
Lovis, P., Roggli, E., Laybutt, D. R., Gattesco, S., Yang, J. Y., Widmann, C., ... & Regazzi, R. (2008). Alterations in microRNA expression contribute to fatty acid–induced pancreatic β-cell dysfunction. Diabetes, 57(10), 2728-2736.
Lu, J., Zhang, L., Chen, X., Lu, Q., Yang, Y., Liu, J., & Ma, X. (2014). SIRT1 counteracted the activation of STAT3 and NF-κB to repress the gastric cancer growth. International journal of clinical and experimental medicine, 7(12), 5050.
Luo, J., Chen, P., Xie, W., & Wu, F. (2017). MicroRNA-138 inhibits cell proliferation in hepatocellular carcinoma by targeting Sirt1. Oncology reports, 38(2), 1067-1074.
Luo, J., Nikolaev, A. Y., Imai, S. I., Chen, D., Su, F., Shiloh, A., ... & Gu, W. (2001). Negative control of p53 by Sir2α promotes cell survival under stress. Cell, 107(2), 137-148.
Ma, H., Wang, J., Abdel-Rahman, S. Z., Boor, P. J., & Khan, M. F. (2008). Oxidative DNA damage and its repair in rat spleen following subchronic exposure to aniline. Toxicology and applied pharmacology, 233(2), 247-253.
McDermott, E. W., O'Dwyer, P. J., & O'Higgins, N. J. (1992). Dietary alcohol intake does not increase the incidence of experimentally induced mammary carcinoma. European journal of surgical oncology, 18(3), 251-254.
McGlynn, L. M., Zino, S., MacDonald, A. I., Curle, J., Reilly, J. E., Mohammed, Z. M., ... & Shiels, P. G. (2014). SIRT2: tumour suppressor or tumour promoter in operable breast cancer?. European Journal of Cancer, 50(2), 290-301.
McMahon, S. J., Schuemann, J., Paganetti, H., & Prise, K. M. (2016). Mechanistic modelling of DNA repair and cellular survival following radiation-induced DNA damage. Scientific reports, 6(1), 1-14.
Merkhofer, E. C., Cogswell, P., & Baldwin, A. S. (2010). Her2 activates NF-κB and induces invasion through the canonical pathway involving IKKα. Oncogene, 29(8), 1238-1248.
Mirzaei, H., Masoudifar, A., Sahebkar, A., Zare, N., Sadri Nahand, J., Rashidi, B., ... & Jaafari, M. R. (2018). MicroRNA: A novel target of curcumin in cancer therapy. Journal of Cellular Physiology, 233(4), 3004-3015.
Mitra, S., & Kaina, B. (1993). Regulation of repair of alkylation damage in mammalian genomes. Progress in nucleic acid research and molecular biology, 44, 109-142.
Mohr, A. M., & Mott, J. L. (2015, February). Overview of microRNA biology. In Seminars in liver disease (Vol. 35, No. 01, pp. 003-011). Thieme Medical Publishers.
Moore, D. R., Reinke, L. A., & McCAY, P. B. (1995). Metabolism of ethanol to 1-hydroxyethyl radicals in vivo: detection with intravenous administration of alpha-(4-pyridyl-1-oxide)-Nt-butylnitrone. Molecular pharmacology, 47(6), 1224-1230.
Morimoto, M., Hagbjörk, A. L., Nanji, A. A., Ingelman-Sundberg, M., Lindros, K. O., Fu, P. C., ... & French, S. W. (1993). Role of cytochrome P4502E1 in alcoholic liver disease pathogenesis. Alcohol, 10(6), 459-464.
Moriya, M. (1993). Single-stranded shuttle phagemid for mutagenesis studies in mammalian cells: 8-oxoguanine in DNA induces targeted GC--> TA transversions in simian kidney cells. Proceedings of the National Academy of Sciences, 90(3), 1122-1126
Mullany, L. E., Herrick, J. S., Wolff, R. K., Stevens, J. R., & Slattery, M. L. (2017). Alterations in microRNA expression associated with alcohol consumption in rectal cancer subjects. Cancer Causes & Control, 28(6), 545-555.
Nakshatri, H., & Badve, S. (2009). FOXA1 in breast cancer. Expert reviews in molecular medicine, 11.
Nakshatri, H., Bhat-Nakshatri, P., Martin, D. A., Goulet Jr, R. J., & Sledge Jr, G. W. (1997). Constitutive activation of NF-kappaB during progression of breast cancer to hormone-independent growth. Molecular and cellular biology, 17(7), 3629-3639
Nanji, A. A., Zhao, S., Sadrzadeh, S. H., Dannenberg, A. J., Tahan, S. R., & Waxman, D. J. (1994). Markedly enhanced cytochrome P450 2E1 induction and lipid peroxidation is associated with severe liver injury in fish oil—ethanol‐fed rats. Alcoholism: Clinical and Experimental Research, 18(5), 1280-1285.
Navasumrit, P., Margison, G. P., & O'Connor, P. J. (2001). Ethanol modulates rat hepatic DNA repair functions. Alcohol and Alcoholism, 36(5), 369-376
O’Connor, P. J. (1989). Towards a role for promutagenic lesions in carcinogenesis. In DNA repair mechanisms and their biological implications in mammalian cells (pp. 61-71). Springer, Boston, MA.
Ortega, F. J., Moreno-Navarrete, J. M., Pardo, G., Sabater, M., Hummel, M., Ferrer, A., ... & Fernandez-Real, J. M. (2010). MiRNA expression profile of human subcutaneous adipose and during adipocyte differentiation. PloS one, 5(2), e9022.
Panagal, M., SR, S. K., Gopinathe, V., Sivakumare, P., & Sekar, D. (2018). MicroRNA21 and the various types of myeloid leukemia. Cancer Gene Therapy, 25(7), 161-166.
Perera, D., Poulos, R. C., Shah, A., Beck, D., Pimanda, J. E., & Wong, J. W. (2016). Differential DNA repair underlies mutation hotspots at active promoters in cancer genomes. Nature, 532(7598), 259-263.
Petrini, J. H., Bressan, D. A., & Yao, M. S. (1997, June). TheRAD52epistasis group in mammalian double strand break repair. In Seminars in immunology (Vol. 9, No. 3, pp. 181-188). Academic Press.
Pfluger, P. T., Herranz, D., Velasco-Miguel, S., Serrano, M., & Tschöp, M. H. (2008). Sirt1 protects against high-fat diet-induced metabolic damage. Proceedings of the national academy of sciences, 105(28), 9793-9798
Pillai, V. B., Sundaresan, N. R., & Gupta, M. P. (2014). Regulation of Akt signaling by sirtuins: its implication in cardiac hypertrophy and aging. Circulation research, 114(2), 368-378.
Pinton, G., Zonca, S., Manente, A. G., Cavaletto, M., Borroni, E., Daga, A., ... & Moro, L. (2016). SIRT1 at the crossroads of AKT1 and ERβ in malignant pleural mesothelioma cells. Oncotarget, 7(12), 14366.
Potter, P. M., Rafferty, J. A., Cawkwell, L., Wilkinson, M. C., Cooper, D. P., O'Connor, P. J., & Margison, G. P. (1991). Isolation and cDNA cloning of a rat; O 6-alkyllguanine-DNA-alkyltransferase gene, molecelar analysis of expression in rat liver. Carcinogenesis, 12(4), 727-733.
Pradella, D., Naro, C., Sette, C., & Ghigna, C. (2017). EMT and stemness: flexible processes tuned by alternative splicing in development and cancer progression. Molecular cancer, 16(1), 1-19.
Przylipiak, A., Rabe, T., Hafner, J., Przylipiak, M., & Runnebaum, B. (1996). Influence of ethanol on in vitro growth of human mammary carcinoma cell line MCF-7. Archives of gynecology and obstetrics, 258(3), 137-140.
Purohit, V., Khalsa, J., & Serrano, J. (2005). Mechanisms of alcohol-associated cancers: introduction and summary of the symposium. Alcohol, 35(3), 155-160.
Rada-Iglesias, A., Enroth, S., Ameur, A., Koch, C. M., Clelland, G. K., Respuela-Alonso, P., ... & Wadelius, C. (2007). Butyrate mediates decrease of histone acetylation centered on transcription start sites and down-regulation of associated genes. Genome research, 17(6), 708-719.
Rafferty, J. A., Clarke, A. R., Sellappan, D., Koref, M. S., Frayling, I. M., & Margison, G. P. (1996). Induction of murine O6-alkylguanine-DNA-alkyltransferase in response to ionising radiation is p53 gene dose dependent. Oncogene, 12(3), 693-697.
Rahmani, M., Dai, Y., & Grant, S. (2002). The histone deacetylase inhibitor sodium butyrate interacts synergistically with phorbol myristate acetate (PMA) to induce mitochondrial damage and apoptosis in human myeloid leukemia cells through a tumor necrosis factor-α-mediated process. Experimental cell research, 277(1), 31-47.
Rathmell, W. K., & Chu, G. (1994). Involvement of the Ku autoantigen in the cellular response to DNA double-strand breaks. Proceedings of the National Academy of Sciences, 91(16), 7623-7627.
Reinke, L. A., Rau, J. M., & McCay, P. B. (1990). Possible roles of free radicals in alcoholic tissue damage. Free radical research communications, 9(3-6), 205-211.
Riggio, M., Polo, M. L., Blaustein, M., Colman-Lerner, A., Lüthy, I., Lanari, C., & Novaro, V. (2012). PI3K/AKT pathway regulates phosphorylation of steroid receptors, hormone independence and tumor differentiation in breast cancer. Carcinogenesis, 33(3), 509-518.
Room, R., Babor, T., & Rehm, J. (2005). Alcohol and public health. The lancet, 365(9458), 519-530.
Roth, M., & Chen, W. (2014). Sorting out functions of sirtuins in cancer. Oncogene, 33(13), 1609-1620.
Sampepajung, E., Hamdani, W., Sampepajung, D., & Prihantono, P. (2021). Overexpression of NF-kB as a predictor of neoadjuvant chemotherapy response in breast cancer. Breast Disease, (Preprint), 1-9
Saxena, M., Stephens, M. A., Pathak, H., & Rangarajan, A. (2011). Transcription factors that mediate epithelial–mesenchymal transition lead to multidrug resistance by upregulating ABC transporters. Cell death & disease, 2(7), e179-e179.
Scherbakov, A. M., Lobanova, Y. S., Shatskaya, V. A., & Krasil’nikov, M. A. (2009). The breast cancer cells response to chronic hypoxia involves the opposite regulation of NF-kB and estrogen receptor signaling. Steroids, 74(6), 535-542
Seager, A. L., Shah, U. K., Mikhail, J. M., Nelson, B. C., Marquis, B. J., Doak, S. H., ... & Jenkins, G. J. (2012). Pro-oxidant induced DNA damage in human lymphoblastoid cells: homeostatic mechanisms of genotoxic tolerance. Toxicological Sciences, 128(2), 387-397.
Sethi, G., Sung, B., & Aggarwal, B. B. (2008). Nuclear factor-κB activation: from bench to bedside. Experimental biology and medicine, 233(1), 21-31.
Shen, Z. L., Wang, B., Jiang, K. W., Ye, C. X., Cheng, C., Yan, Y. C., ... & Wang, S. (2016). Downregulation of miR-199b is associated with distant metastasis in colorectal cancer via activation of SIRT1 and inhibition of CREB/KISS1 signaling. Oncotarget, 7(23), 35092
Shibue, T., & Weinberg, R. A. (2017). EMT, CSCs, and drug resistance: the mechanistic link and clinical implications. Nature reviews Clinical oncology, 14(10), 611-629.
Shiota, M., Zardan, A., Takeuchi, A., Kumano, M., Beraldi, E., Naito, S., ... & Gleave, M. E. (2012). Clusterin mediates TGF-β–induced epithelial–mesenchymal transition and metastasis via Twist1 in prostate cancer cells. Cancer research, 72(20), 5261-5272.
Shostak, K., & Chariot, A. (2011). NF-κB, stem cells and breast cancer: the links get stronger. Breast Cancer Research, 13(4), 1-7
Shrivastav, N., Li, D., & Essigmann, J. M. (2010). Chemical biology of mutagenesis and DNA repair: cellular responses to DNA alkylation. Carcinogenesis, 31(1), 59-70.
Singh, S., Shi, Q., Bailey, S. T., Palczewski, M. J., Pardee, A. B., Iglehart, J. D., & Biswas, D. K. (2007). Nuclear factor-κB activation: a molecular therapeutic target for estrogen receptor–negative and epidermal growth factor receptor family receptor–positive human breast cancer. Molecular cancer therapeutics, 6(7), 1973-1982.
Singletary, K. W., Barnes, S. L., & van Breemen, R. B. (2004). Ethanol inhibits benzo [a] pyrene-DNA adduct removal and increases 8-oxo-deoxyguanosine formation in human mammary epithelial cells. Cancer letters, 203(2), 139-144.
Singletary, K. W., Frey, R. S., & Yan, W. (2001). Effect of ethanol on proliferation and estrogen receptor-α expression in human breast cancer cells. Cancer letters, 165(2), 131-137.
Smith, B. N., & Bhowmick, N. A. (2016). Role of EMT in metastasis and therapy resistance. Journal of clinical medicine, 5(2), 17.
Smith, J., Riballo, E., Kysela, B., Baldeyron, C., Manolis, K., Masson, C., ... & Jeggo, P. (2003). Impact of DNA ligase IV on the fidelity of end joining in human cells. Nucleic acids research, 31(8), 2157-2167.
Song, B. J., & Cederbaum, A. I. (1996). Ethanol‐inducible cytochrome P450 (CYP2E1): biochemistry, molecular biology and clinical relevance: 1996 update. Alcoholism: Clinical and Experimental Research, 20, 138a-146a.
Song, R. D., Zhang, Z., Mor, G., & Santen, R. J. (2005). Down-regulation of Bcl-2 enhances estrogen apoptotic action in long-term estradiol-depleted ER+ breast cancer cells. Apoptosis, 10(3), 667-678.
Suzuki, H. I., Yamagata, K., Sugimoto, K., Iwamoto, T., Kato, S., & Miyazono, K. (2009). Modulation of microRNA processing by p53. Nature, 460(7254), 529-533.
Tailor, D., Hahm, E. R., Kale, R. K., Singh, S. V., & Singh, R. P. (2014). Sodium butyrate induces DRP1-mediated mitochondrial fusion and apoptosis in human colorectal cancer cells. Mitochondrion, 16, 55-64.
Tanabe, S. (2013). Perspectives of gene combinations in phenotype presentation. World journal of stem cells, 5(3), 61.
Tanabe, S., Aoyagi, K., Yokozaki, H., & Sasaki, H. (2015). Regulated genes in mesenchymal stem cells and gastric cancer. World journal of stem cells, 7(1), 208.
Taylor, M. A., Parvani, J. G., & Schiemann, W. P. (2010). The pathophysiology of epithelial-mesenchymal transition induced by transforming growth factor-β in normal and malignant mammary epithelial cells. Journal of mammary gland biology and neoplasia, 15(2), 169-190.
Thurman, R. G. (1973). Induction of hepatic microsomal NADPH-dependent production of hydrogen peroxide by chronic prior treatment with ethanol. Mol. Pharmacol, 9, 670-675.
Tian, Z., Jiang, H., Liu, Y., Huang, Y., Xiong, X., Wu, H., & Dai, X. (2016). MicroRNA-133b inhibits hepatocellular carcinoma cell progression by targeting Sirt1. Experimental cell research, 343(2), 135-147
Triano, E. A., Slusher, L. B., Atkins, T. A., Beneski, J. T., Gestl, S. A., Zolfaghari, R., ... & Weisz, J. (2003). Class I alcohol dehydrogenase is highly expressed in normal human mammary epithelium but not in invasive breast cancer: implications for breast carcinogenesis. Cancer research, 63(12), 3092-3100.
van Jaarsveld MT, Wouters MD, Boersma AW, Smid M, van Ijcken WF, Mathijssen RH, Hoeijmakers JH, Martens JW, van Laere S, Wiemer EA, Pothof J. (2014) .DNA damage responsive microRNAs misexpressed in human cancer modulate therapy sensitivity. Mol Oncol. 8(3), 458-68
Van Laere, S. J., Van der Auwera, I., Van den Eynden, G. G., Van Dam, P., Van Marck, E. A., Vermeulen, P. B., & Dirix, L. Y. (2007). NF-κB activation in inflammatory breast cancer is associated with oestrogen receptor downregulation, secondary to EGFR and/or ErbB2 overexpression and MAPK hyperactivation. British journal of cancer, 97(5), 659-669
Vaziri, H., Dessain, S. K., Eaton, E. N., Imai, S. I., Frye, R. A., Pandita, T. K., ... & Weinberg, R. A. (2001). hSIR2SIRT1 functions as an NAD-dependent p53 deacetylase. Cell, 107(2), 149-159.
Voordeckers, K., Colding, C., Grasso, L., Pardo, B., Hoes, L., Kominek, J., ... & Verstrepen, K. J. (2020). Ethanol exposure increases mutation rate through error-prone polymerases. Nature communications, 11(1), 1-16
Wan, G., Tian, L., Yu, Y., Li, F., Wang, X., Li, C., ... & Cao, F. (2017). Overexpression of Pofut1 and activated Notch1 may be associated with poor prognosis in breast cancer. Biochemical and biophysical research communications, 491(1), 104-111.
Wan, G., Zhang, X., Langley, R. R., Liu, Y., Hu, X., Han, C., ... & Lu, X. (2013). DNA-damage-induced nuclear export of precursor microRNAs is regulated by the ATM-AKT pathway. Cell reports, 3(6), 2100-2112.
Wang, C., Yang, J., Lu, D., Fan, Y., Zhao, M., & Li, Z. (2016). Oxidative stress‐related DNA damage and homologous recombination repairing induced by N, N‐dimethylformamide. Journal of Applied Toxicology, 36(7), 936-945.
Wang, R. H., Sengupta, K., Li, C., Kim, H. S., Cao, L., Xiao, C., ... & Deng, C. X. (2008). Impaired DNA damage response, genome instability, and tumorigenesis in SIRT1 mutant mice. Cancer cell, 14(4), 312-323.
Wang, R., Li, C., Qiao, P., Xue, Y., Zheng, X., Chen, H., ... & Ba, X. (2018). OGG1-initiated base excision repair exacerbates oxidative stress-induced parthanatos. Cell death & disease, 9(6), 1-15.
Wang, R., Sun, Q., Wang, P., Liu, M., Xiong, S., Luo, J., ... & Cheng, B. (2016). Notch and Wnt/β-catenin signaling pathway play important roles in activating liver cancer stem cells. Oncotarget, 7(5), 5754.
Wessendorf, P., Vijg, J., Nussenzweig, A., & Digweed, M. (2014). Deficiency of the DNA repair protein nibrin increases the basal but not the radiation induced mutation frequency in vivo. Mutation Research/Fundamental and Molecular Mechanisms of Mutagenesis, 769, 11-16.
Wik, E., Ræder, M. B., Krakstad, C., Trovik, J., Birkeland, E., Hoivik, E. A., ... & Salvesen, H. B. (2013). Lack of estrogen receptor-α is associated with epithelial–mesenchymal transition and PI3K alterations in endometrial carcinoma. Clinical Cancer Research, 19(5), 1094-1105.
Wilson, B. J., & Giguère, V. (2008). Meta-analysis of human cancer microarrays reveals GATA3 is integral to the estrogen receptor alpha pathway. Molecular cancer, 7(1), 1-8.
Wu, C. X., Xu, A., Zhang, C. C., Olson, P., Chen, L., Lee, T. K., ... & Wang, X. Q. (2017). Notch inhibitor PF-03084014 inhibits hepatocellular carcinoma growth and metastasis via suppression of cancer stemness due to reduced activation of Notch1–Stat3. Molecular cancer therapeutics, 16(8), 1531-1543
Yamakuchi, M., Ferlito, M., & Lowenstein, C. J. (2008). miR-34a repression of SIRT1 regulates apoptosis. Proceedings of the National Academy of Sciences, 105(36), 13421-13426.
Yan, H. L., Xue, G., Mei, Q., Wang, Y. Z., Ding, F. X., Liu, M. F., ... & Sun, S. H. (2009). Repression of the miR‐17‐92 cluster by p53 has an important function in hypoxia‐induced apoptosis. The EMBO journal, 28(18), 2719-2732
Yan, W., Cao, Q. J., Arenas, R. B., Bentley, B., & Shao, R. (2010). GATA3 inhibits breast cancer metastasis through the reversal of epithelial-mesenchymal transition. Journal of Biological Chemistry, 285(18), 14042-14051.
Yan, X., Liu, X., Wang, Z., Cheng, Q., Ji, G., Yang, H., ... & Pei, X. (2019). MicroRNA-486-5p functions as a tumor suppressor of proliferation and cancer stem-like cell properties by targeting Sirt1 in liver cancer. Oncology reports, 41(3), 1938-1948.
Yao, H., Li, P., Venters, B. J., Zheng, S., Thompson, P. R., Pugh, B. F., & Wang, Y. (2008). Histone Arg modifications and p53 regulate the expression of OKL38, a mediator of apoptosis. Journal of Biological Chemistry, 283(29), 20060-20068.
Ye, X., Brabletz, T., Kang, Y., Longmore, G. D., Nieto, M. A., Stanger, B. Z., ... & Weinberg, R. A. (2017). Upholding a role for EMT in breast cancer metastasis. Nature, 547(7661), E1-E3.
Ye, Y., Xiao, Y., Wang, W., Yearsley, K., Gao, J. X., Shetuni, B., & Barsky, S. H. (2010). ERα signaling through slug regulates E-cadherin and EMT. Oncogene, 29(10), 1451-1462
Yeung, F., Hoberg, J. E., Ramsey, C. S., Keller, M. D., Jones, D. R., Frye, R. A., & Mayo, M. W. (2004). Modulation of NF‐κB‐dependent transcription and cell survival by the SIRT1 deacetylase. The EMBO journal, 23(12), 2369-2380
Yin, H., Hu, M., Liang, X., Ajmo, J. M., Li, X., Bataller, R., ... & You, M. (2014). Deletion of SIRT1 from hepatocytes in mice disrupts lipin-1 signaling and aggravates alcoholic fatty liver. Gastroenterology, 146(3), 801-811.
Yuan, J., Minter-Dykhouse, K., & Lou, Z. (2009). A c-Myc–SIRT1 feedback loop regulates cell growth and transformation. Journal of Cell Biology, 185(2), 203-211.
Zeng, Q., Zhang, P., Wu, Z., Xue, P., Lu, D., Ye, Z., ... & Yan, X. (2014). Quantitative proteomics reveals ER-α involvement in CD146-induced epithelial-mesenchymal transition in breast cancer cells. Journal of proteomics, 103, 153-169.
Zhang JP, Zeng C, Xu L, Gong J, Fang JH, Zhuang SM. (2014) MicroRNA-148a suppresses the epithelial-mesenchymal transition and metastasis of hepatoma cells by targeting Met/Snail signaling. Oncogene. 33(31):4069-76.
Zhang, H. N., Li, L., Gao, P., Chen, H. Z., Zhang, R., Wei, Y. S., ... & Liang, C. C. (2010). Involvement of the p65/RelA subunit of NF-κB in TNF-α-induced SIRT1 expression in vascular smooth muscle cells. Biochemical and biophysical research communications, 397(3), 569-575.
Zhang, J., Yang, Y., Yang, T., Liu, Y., Li, A., Fu, S., ... & Zhou, W. (2010). microRNA-22, downregulated in hepatocellular carcinoma and correlated with prognosis, suppresses cell proliferation and tumourigenicity. British journal of cancer, 103(8), 1215-1220.
Zhang, X., Wan, G., Berger, F. G., He, X., & Lu, X. (2011). The ATM kinase induces microRNA biogenesis in the DNA damage response. Molecular cell, 41(4), 371-383.
Zhao, M., Howard, E. W., Guo, Z., Parris, A. B., & Yang, X. (2017). p53 pathway determines the cellular response to alcohol-induced DNA damage in MCF-7 breast cancer cells. PLoS One, 12(4), e0175121.
Zhao, W., Kruse, J. P., Tang, Y., Jung, S. Y., Qin, J., & Gu, W. (2008). Negative regulation of the deacetylase SIRT1 by DBC1. Nature, 451(7178), 587-590.
Zhou, B., Wang, D., Sun, G., Mei, F., Cui, Y., & Xu, H. (2018). Effect of miR-21 on apoptosis in lung cancer cell through inhibiting the PI3K/Akt/NF-κB signaling pathway in vitro and in vivo. Cellular Physiology and Biochemistry, 46(3), 999-1008.
Zhou, J., Zhou, W., Kong, F., Xiao, X., Kuang, H., & Zhu, Y. (2017). microRNA-34a overexpression inhibits cell migration and invasion via regulating SIRT1 in hepatocellular carcinoma Corrigendum in/10.3892/ol. 2019.11048. Oncology letters, 14(6), 6950-6954.
Zhou, Y., Eppenberger-Castori, S., Eppenberger, U., & Benz, C. C. (2005). The NFkB pathway and endocrine-resistant breast cancer. Endocrine Related Cancer, 12(1), S37.
Zovoilis, A., Agbemenyah, H. Y., Agis‐Balboa, R. C., Stilling, R. M., Edbauer, D., Rao, P., ... & Fischer, A. (2011). microRNA‐34c is a novel target to treat dementias. The EMBO journal, 30(20), 4299-4308.